Pathway: UMP biosynthesis via salvage pathway
Organism: Streptococcus pneumoniae (strain P1031)

Class: Pyrimidine metabolism

Sub-pathway: UMP from uridine
Step 1 of 1: Uridine kinase, gene udk (SPP_1249), UniProt C1CKV4, EC 2.7.1.48
  uridine + ATP = UMP + ADP + H(+) [RHEA:16825]
  cytidine + ATP = CMP + ADP + H(+) [RHEA:24674]
  Location: Cytoplasm
  Evidence for the pathway: by sequence model
